GOT2 (Homo sapiens): relations recorded in Recon X
Pathway Commons derived these pairs by rule from the database's reactions. Any PMIDs belong to those reactions, and may not test the pair.

GOT2 catalyses a step that follows the step catalysed by ABAT [PMID 754189, 1973834, 3346220, 4052435, 6930651, 7721088 and 9 more]; ACO1 [PMID 754189, 1973834, 3346220, 6930651, 8087205, 15189131 and 1 more]; ACO2 [PMID 754189, 1973834, 3346220, 6930651, 8087205, 15189131 and 1 more]; ACSS1 [PMID 754189, 1286669, 1973834, 2211729, 3346220, 6930651 and 1 more]; ACSS2 [PMID 754189, 1286669, 1973834, 2211729, 3346220, 6930651 and 1 more]; ALDH4A1 [PMID 454616, 500817, 754189, 1973834, 2088925, 3346220 and 15 more]; ASRGL1 [PMID 6930651, 11984834]; BCAT2 [PMID 754189, 1973834, 3346220, 4052435, 6930651, 6933702 and 7 more]; FASN [PMID 754189, 1973834, 3346220, 4424886, 4441366, 5099217 and 8 more]; GGT1 [PMID 1286669, 2211729, 12660328, 15849464]; GGT5 [PMID 1286669, 2211729, 12660328, 15849464]; GLUD2 [PMID 429360, 754189, 1973834, 3346220, 3368458, 4052435 and 8 more]; IDH1 [PMID 754189, 1973834, 3346220, 6930651, 9866202, 15173171 and 5 more]; IDH2 [PMID 11969, 754189, 1973834, 3346220, 6930651, 8187868 and 16 more]; IDH3A [PMID 754189, 1973834, 3346220, 4336621, 6930651, 7460273 and 12 more]; IDH3B [PMID 754189, 1973834, 3346220, 4336621, 6930651, 7460273 and 12 more]; IDH3G [PMID 754189, 1973834, 3346220, 4336621, 6930651, 7460273 and 12 more]; MAN1C1 [PMID 319948, 754189, 894284, 1973834, 3003502, 3346220 and 5 more]; MDH2 [PMID 3346220, 4052435, 6930651, 9792106, 9933076, 12660328 and 10 more]; NAGS [PMID 754189, 7126172, 8898873, 15189131]; OAT [PMID 754189, 1737786, 1973834, 3346220, 6819292, 6930651 and 6 more]; PC [PMID 4052435, 4826475, 6548474, 6930651, 9585002, 10229653 and 10 more]; SLC25A11 [PMID 754189, 1973834, 3346220, 6930651, 14598172, 15189131 and 1 more]; SLC25A12 [PMID 754189, 1973834, 3346220, 4052435, 6930651, 10369257 and 11 more]; SLC25A13 [PMID 754189, 1973834, 3346220, 4052435, 6930651, 10369257 and 11 more].
GOT2 catalyses a step that follows the step catalysed by SLC25A18 [PMID 754189, 1973834, 3346220, 4052435, 6930651, 11897791 and 6 more]; SLC25A21 [PMID 754189, 1973834, 3346220, 6930651, 11083877, 15189131 and 1 more]; SLC25A22 [PMID 754189, 1973834, 3346220, 4052435, 6930651, 11897791 and 6 more]; TAT [PMID 754189, 1973834, 3346220, 6930651, 15189131, 15849464].
GOT2 catalyses a step that precedes the step catalysed by ABAT [PMID 754189, 1973834, 3346220, 4052435, 6930651, 7721088 and 9 more]; ABCD1 [PMID 754189, 1973834, 3346220, 6930651, 14598172, 15189131]; ACO1 [PMID 754189, 1973834, 3346220, 6930651, 8087205, 15189131 and 1 more]; ACO2 [PMID 754189, 1973834, 3346220, 6930651, 8087205, 15189131 and 1 more]; ACSS1 [PMID 754189, 1286669, 1973834, 2211729, 3346220, 6930651 and 2 more]; ACSS2 [PMID 754189, 1286669, 1973834, 2211729, 3346220, 6930651 and 2 more]; ALDH18A1 [PMID 754189, 1973834, 3346220, 6930651, 7460273, 9537447 and 6 more]; ALDH4A1 [PMID 454616, 754189, 1973834, 2088925, 3346220, 6930651 and 3 more]; BCAT2 [PMID 754189, 1973834, 3346220, 4052435, 6930651, 6933702 and 7 more]; CS [PMID 106132, 6930651, 7460273, 9933076, 16006620]; DLD [PMID 754189, 1542694, 1973834, 3346220, 4052435, 6930651 and 7 more]; DLST [PMID 754189, 1542694, 1973834, 3346220, 4052435, 6930651 and 7 more]; FASN [PMID 754189, 1973834, 3346220, 4424886, 4441366, 5099217 and 7 more]; FPGS [PMID 754189, 1409616, 1973834, 3346220, 6930651, 8662720 and 8 more]; GLUD2 [PMID 429360, 754189, 1973834, 3346220, 3368458, 4052435 and 8 more]; IDH1 [PMID 754189, 1973834, 3346220, 6930651, 9866202, 15189131 and 1 more]; IDH2 [PMID 754189, 1973834, 3346220, 6930651, 8187868, 9866202 and 3 more]; MDH2 [PMID 3346220, 6930651, 9933076, 15565635, 15758220]; NAGS [PMID 754189, 1973834, 3346220, 6930651, 7126172, 8898873 and 9 more]; OAT [PMID 754189, 1737786, 1973834, 3346220, 6819292, 6930651 and 6 more]; OGDH [PMID 754189, 1542694, 1973834, 3346220, 4052435, 6930651 and 7 more]; PCK2 [PMID 6930651, 8645161]; PDHX [PMID 754189, 1542694, 1973834, 3346220, 6930651, 15189131]; SLC25A11 [PMID 754189, 1973834, 3346220, 4052435, 4687397, 6930651 and 8 more]; SLC25A12 [PMID 754189, 1973834, 3346220, 4052435, 6930651, 10369257 and 14 more].
GOT2 catalyses a step that precedes the step catalysed by SLC25A13 [PMID 754189, 1973834, 3346220, 4052435, 6930651, 10369257 and 14 more]; SLC25A18 [PMID 754189, 1973834, 3346220, 6930651, 14598172, 15189131 and 1 more]; SLC25A21 [PMID 754189, 1973834, 3346220, 4052435, 6930651, 11083877 and 3 more]; SLC25A22 [PMID 754189, 1973834, 3346220, 6930651, 14598172, 15189131 and 1 more]; TAT [PMID 754189, 1973834, 3346220, 6930651, 15189131, 15849464].
GOT2 controls consumption of 2-oxoglutarate(2-) [PMID 754189, 1973834, 3346220, 6930651, 7460273, 9537447 and 6 more]; 3-(4-hydroxyphenyl)pyruvate [PMID 1973834]; 3-mercaptopyruvate [PMID 754189, 15189131]; 3-sulfino-L-alanine(1-) [PMID 3346220]; 3-sulfonatopyruvate(2-) [PMID 3346220]; L-aspartate(1-) [PMID 6930651, 7460273]; L-cysteate(1-) [PMID 3346220]; L-cysteine [PMID 754189, 15189131]; L-glutamate(1-) [PMID 754189, 1973834, 3346220, 4052435, 6930651, 15189131 and 2 more]; L-phenylalanine; L-tyrosine [PMID 1973834]; Oxaloacetate [PMID 6930651, 12660328, 15849464]; erythro-4-hydroxy-L-glutamate(1-) [PMID 12660328, 15849464, 21998747]; keto-phenylpyruvate.
GOT2 controls production of 2-oxoglutarate(2-) [PMID 754189, 1973834, 3346220, 4052435, 6930651, 15189131 and 2 more]; 3-(4-hydroxyphenyl)pyruvate [PMID 1973834]; 3-mercaptopyruvate [PMID 754189, 15189131]; 3-sulfinylpyruvic acid [PMID 3346220]; 3-sulfonatopyruvate(2-) [PMID 3346220]; 4-hydroxy-2-oxoglutarate(2-) [PMID 12660328, 14170323, 15849464]; L-aspartate(1-) [PMID 4052435, 6930651, 12660328, 14170323, 15849464, 26902786 and 1 more]; L-cysteate(1-) [PMID 3346220]; L-cysteine [PMID 754189, 15189131]; L-glutamate(1-) [PMID 754189, 1973834, 3346220, 6930651, 7460273, 9537447 and 6 more]; L-phenylalanine; L-tyrosine [PMID 1973834]; Oxaloacetate [PMID 6930651]; keto-phenylpyruvate.